Ffar1 (MGI:MGI:2684079)
GO-CAM causal activity model. Organism: Mus musculus.

Annotated activities:
- Ffar1 acts causally upstream of or within glucose homeostasis [mutant phenotype: PMID 17395749]
- Ffar1 acts causally upstream of or within insulin secretion [mutant phenotype: PMID 17395749]